Rab GTPase regulation of membrane identity

Organism: Plasmodium falciparum 3D7
Source: Malaria Parasite Metabolic Pathways (MPMP)

Category: Physiology > Intracellular traffic

Proteins in the map:
- GDI: PF3D7_1038100 (GDP dissociation inhibitor, putative); PF3D7_1242800 (rab specific GDP dissociation inhibitor)
- GEF: PF3D7_1116400 (guanine nucleotide-exchange factor SEC12)
- Mon1: PF3D7_1352800 (vacuolar fusion protein MON1, putative)
- Rab2 (EC 3.6.5.2): PF3D7_1231100 (ras-related protein Rab-2)
- Rab33B (EC 3.6.5.2): PF3D7_0512600 (ras-related protein Rab-1B)
- Rab5 (EC 3.6.5.2): PF3D7_0211200 (ras-related protein Rab-5A)
- Rab6 (EC 3.6.5.2): PF3D7_1144900 (ras-related protein Rab-6)
- Rab7 (EC 3.6.5.2): PF3D7_0903200 (ras-related protein RAB7)
- RUBTC1: PF3D7_0506700 (GTPase-activating protein, putative)
